Tetrahydrofolate interconversion in Vesicomyosocius okutanii subsp. Calyptogena okutanii (strain HA)

Class: One-carbon metabolism

Member: Bifunctional protein FolD, gene folD (COSY_0765), UniProt A5CVZ6, EC 1.5.1.5, 3.5.4.9
  (6R)-5,10-methylene-5,6,7,8-tetrahydrofolate + NADP(+) = (6R)-5,10-methenyltetrahydrofolate + NADPH [RHEA:22812]
  (6R)-5,10-methenyltetrahydrofolate + H2O = (6R)-10-formyltetrahydrofolate + H(+) [RHEA:23700]
  Evidence for the pathway: by sequence model
Member: Serine hydroxymethyltransferase, gene glyA (COSY_0584), UniProt A5CWI3, EC 2.1.2.1
  (6R)-5,10-methylene-5,6,7,8-tetrahydrofolate + glycine + H2O = (6S)-5,6,7,8-tetrahydrofolate + L-serine [RHEA:15481]
  Cofactors: pyridoxal 5'-phosphate
  Location: Cytoplasm
  Function: Catalyzes the reversible interconversion of serine and glycine with tetrahydrofolate (THF) serving as the one-carbon carrier. This reaction serves as the major source of one-carbon groups required for the biosynthesis of purines, thymidylate, methionine, and other important biomolecules. Also exhibits THF-independent aldolase activity toward beta-hydroxyamino acids, producing glycine and aldehydes, via a retro-aldol mechanism.
  Evidence for the pathway: by sequence model
